Data on one enzyme class from the literature (BRENDA) (part 1 of 3)
Reaction: N-(5-phospho-D-ribosyl)-anthranilate + diphosphate = anthranilate + 5-phospho-alpha-D-ribose 1-diphosphate
Natural substrates and products in Saccharolobus solfataricus: anthranilate + 5-phospho-alpha-D-ribose 1-diphosphate -> N-(5-phospho-D-ribosyl)-anthranilate + diphosphate (enzyme of tryptophan biosynthesis) [Ivens 2001]; anthranilate + 5-phospho-alpha-D-ribose 1-diphosphate -> N-(5-phospho-D-ribosyl)-anthranilate + diphosphate [Marino 2006, Schlee 2019]; anthranilate + 5-phospho-alpha-D-ribose 1-diphosphate => N-(5-phospho-D-ribosyl)-anthranilate + diphosphate (tryptophan biosynthesis, class III phosphoribosyltransfer) [Schwab 2008]; anthranilate + 5-phospho-alpha-D-ribose 1-diphosphate -> N-(5-phospho-D-ribosyl)-anthranilate + diphosphate (catalyzes the third step in tryptophan biosynthesis) [Schwab 2011]
Substrates and products in Saccharolobus solfataricus: anthranilate + 5-phospho-alpha-D-ribose 1-diphosphate -> N-(5-phospho-D-ribosyl)-anthranilate + diphosphate [Ivens 2001, Schlee 2009, Schwab 2011]; anthranilate + 5-phospho-alpha-D-ribose 1-diphosphate => N-(5-phospho-D-ribosyl)-anthranilate + diphosphate (37°C, pH 7.2, 0.05 mM Mg2+) [Schwab 2008]
Metals and ions in Saccharolobus solfataricus: Mg2+ (required) [Marino 2006]; Mg2+ (essential) [Schwab 2008]; Mg2+ (dependent on, 0.05 mM used in assay conditions) [Schlee 2019]
Inhibitors (-) in Saccharolobus solfataricus: Mg2+ (marked inhibition at MgCl2 concentrations higher than 0.1 mM) [Schlee 2009]
KM in Saccharolobus solfataricus: 0.000005 mM for anthranilate (at 87°C, Km decreases at lower temperatures) [Ivens 2001]; 0.002 mM for 5-phospho-alpha-D-ribose 1-diphosphate (25°C) [Ivens 2001]; 0.002 mM for anthranilate (25°C) [Ivens 2001]; 0.0026 mM for 5-phospho-alpha-D-ribose 1-diphosphate (40°C) [Ivens 2001]; 0.0026 mM for anthranilate (40°C) [Ivens 2001]; 0.0032 mM for 5-phospho-alpha-D-ribose 1-diphosphate (50°C) [Ivens 2001]; 0.0032 mM for anthranilate (50°C) [Ivens 2001]; 0.0035 mM for 5-phospho-alpha-D-ribose 1-diphosphate (60°C) [Ivens 2001]; 0.0035 mM for anthranilate (60°C) [Ivens 2001]; 0.005 mM for 5-phospho-alpha-D-ribose 1-diphosphate (87°C) [Ivens 2001]; 0.005 mM for anthranilate (87°C) [Ivens 2001]; 0.01 mM for 5-phospho-alpha-D-ribose 1-diphosphate [Ivens 2001]; 0.00004 mM for anthranilate (60°C, pH 7.5, 0.05 mM Mg2+, wild-type enzyme) [Marino 2006]; 0.00007 mM for 5-phospho-alpha-D-ribose 1-diphosphate (60°C, pH 7.5, 2 mM Mg2+, mutant enzyme D223N) [Marino 2006]; 0.00007 mM for anthranilate (60°C, pH 7.5, 2 mM Mg2+, wild-type enzyme) [Marino 2006]; 0.00016 mM for 5-phospho-alpha-D-ribose 1-diphosphate (60°C, pH 7.5, 0.05 mM Mg2+, wild-type enzyme) [Marino 2006]; 0.00016 mM for anthranilate (60°C, pH 7.5, 2 mM Mg2+,mutant enzyme D223N) [Marino 2006]; 0.00017 mM for 5-phospho-alpha-D-ribose 1-diphosphate (60°C, pH 7.5, 0.05 mM Mg2+, mutant enzyme R164A) [Marino 2006]; 0.00026 mM for 5-phospho-alpha-D-ribose 1-diphosphate (60°C, pH 7.5, 2 mM Mg2+, mutant enzyme K106Q) [Marino 2006]; 0.0003 mM for 5-phospho-alpha-D-ribose 1-diphosphate (60°C, pH 7.5, 0.05 mM Mg2+, mutant enzyme H107A) [Marino 2006]; 0.00053 mM for anthranilate (60°C, pH 7.5, 0.05 mM Mg2+, mutant enzyme H107A) [Marino 2006]; 0.00075 mM for anthranilate (60°C, pH 7.5, 2 mM Mg2+, mutant enzyme K106Q) [Marino 2006]; 0.00091 mM for anthranilate (60°C, pH 7.5, 2 mM Mg2+,mutant enzyme E224Q) [Marino 2006]; 0.0026 mM for 5-phospho-alpha-D-ribose 1-diphosphate (60°C, pH 7.5, 2 mM Mg2+, mutant enzyme E224Q) [Marino 2006]; 0.0043 mM for 5-phospho-alpha-D-ribose 1-diphosphate (60°C, pH 7.5, 2 mM Mg2+, wild-type enzyme) [Marino 2006]; 0.0125 mM for anthranilate (60°C, pH 7.5, 0.05 mM Mg2+, mutant enzyme H107A/P178A) [Marino 2006]; 0.149 mM for anthranilate (60°C, pH 7.5, 0.05 mM Mg2+,mutant enzyme R164A/H154A) [Marino 2006]; 0.297 mM for anthranilate (60°C, pH 7.5, 0.05 mM Mg2+, mutant enzyme R164A) [Marino 2006]; 0.000058 mM for anthranilate (I36E/M47D double mutant, pH 7.2, 37°C, 0.01 microM subunit concentration) [Schwab 2008]
KM in Saccharolobus solfataricus: 0.000085 mM for anthranilate (wild-type, pH 7.2, 37°C, 0.01 microM subunit concentration) [Schwab 2008]; 0.15 mM for 5-phospho-alpha-D-ribose 1-diphosphate (I36E/M47D double mutant, pH 7.2, 37°C, 0.01 microM subunit concentration) [Schwab 2008]; 0.18 mM for 5-phospho-alpha-D-ribose 1-diphosphate (wild-type, pH 7.2, 37°C, 0.01 microM subunit concentration) [Schwab 2008]; 0.000018 mM for anthranilate (wild-type, in the presence of 0.05 mM MgCl2, 50 mM Tris-HCl, pH 7.2, at 37°C) [Schlee 2009]; 0.00002 mM for anthranilate (wild-type, in the presence of 2 mM MgCl2, 50 mM Tris-HCl, pH 7.2, at 37°C) [Schlee 2009]; 0.00012 mM for anthranilate (mutant D83G, in the presence of 2 mM MgCl2, 50 mM Tris-HCl, pH 7.2, at 37°C) [Schlee 2009]; 0.0012 mM for anthranilate (mutant F149S, in the presence of 0.05 mM MgCl2, 50 mM Tris-HCl, pH 7.2, at 37°C) [Schlee 2009]; 0.0031 mM for anthranilate (mutant D83G/F149S, in the presence of 2 mM MgCl2, 50 mM Tris-HCl, pH 7.2, at 37°C) [Schlee 2009]; 0.0036 mM for anthranilate (mutant D83G/F149S, in the presence of 0.05 mM MgCl2, 50 mM Tris-HCl, pH 7.2, at 37°C) [Schlee 2009]; 0.013 mM for 5-phospho-alpha-D-ribose 1-diphosphate (mutant D83G/F149S, in the presence of 0.05 mM MgCl2, 50 mM Tris-HCl, pH 7.2, at 37°C) [Schlee 2009]; 0.023 mM for 5-phospho-alpha-D-ribose 1-diphosphate (mutant D83G/F149S, in the presence of 2 mM MgCl2, 50 mM Tris-HCl, pH 7.2, at 37°C) [Schlee 2009]; 0.038 mM for 5-phospho-alpha-D-ribose 1-diphosphate (mutant D83G, in the presence of 2 mM MgCl2, 50 mM Tris-HCl, pH 7.2, at 37°C) [Schlee 2009]; 0.047 mM for 5-phospho-alpha-D-ribose 1-diphosphate (wild-type, in the presence of 0.05 mM MgCl2, 50 mM Tris-HCl, pH 7.2, at 37°C) [Schlee 2009]; 0.151 mM for 5-phospho-alpha-D-ribose 1-diphosphate (mutant F149S, in the presence of 0.05 mM MgCl2, 50 mM Tris-HCl, pH 7.2, at 37°C) [Schlee 2009]; 1.54 mM for 5-phospho-alpha-D-ribose 1-diphosphate (wild-type, in the presence of 2 mM MgCl2, 50 mM Tris-HCl, pH 7.2, at 37°C) [Schlee 2009]; 0.007 mM for anthranilate (mutant enzyme I36E/M47D/D83G/F149S/I169T, pH 7.2, 37°C) [Schwab 2011]; 0.008 mM for anthranilate (mutant enzyme I36E/M47D/D83G/F149S/L320M, pH 7.2, 37°C) [Schwab 2011]; 0.011 mM for anthranilate (mutant enzyme I36E/M47D/D83G/F149S, pH 7.2, 37°C) [Schwab 2011]; 0.029 mM for anthranilate (mutant enzyme I36E/M47D/D83G/F149S/F193S, pH 7.2, 37°C) [Schwab 2011]; 0.033 mM for 5-phospho-alpha-D-ribose 1-diphosphate (mutant enzyme I36E/M47D/D83G/N109S/F149S, pH 7.2, 37°C) [Schwab 2011]
KM in Saccharolobus solfataricus: 0.037 mM for 5-phospho-alpha-D-ribose 1-diphosphate (mutant enzyme I36E/M47D/D83G/F149S/F193S, pH 7.2, 37°C) [Schwab 2011]; 0.037 mM for anthranilate (mutant enzyme I36E/M47D/T77I/D83G/F149S, pH 7.2, 37°C) [Schwab 2011]; 0.045 mM for 5-phospho-alpha-D-ribose 1-diphosphate (mutant enzyme I36E/M47D/D83G/F149S, pH 7.2, 37°C) [Schwab 2011]; 0.047 mM for 5-phospho-alpha-D-ribose 1-diphosphate (mutant enzyme I36E/M47D/T77I/D83G/F149S/N109S/I169T/F193S/L320M, pH 7.2, 37°C) [Schwab 2011]; 0.051 mM for anthranilate (mutant enzyme I36E/M47D/T77I/D83G/F149S/N109S/I169T/F193S/L320M, pH 7.2, 37°C) [Schwab 2011]; 0.054 mM for 5-phospho-alpha-D-ribose 1-diphosphate (mutant enzyme I36E/M47D/D83G/F149S/L320M, pH 7.2, 37°C) [Schwab 2011]; 0.055 mM for 5-phospho-alpha-D-ribose 1-diphosphate (mutant enzyme I36E/M47D/T77I/D83G/F149S, pH 7.2, 37°C) [Schwab 2011]; 0.055 mM for 5-phospho-alpha-D-ribose 1-diphosphate (mutant enzyme I36E/M47D/T77I/D83G/F149S/I169T/F193S/L320M, pH 7.2, 37°C) [Schwab 2011]; 0.06 mM for anthranilate (mutant enzyme I36E/M47D/D83G/N109S/F149S, pH 7.2, 37°C) [Schwab 2011]; 0.062 mM for 5-phospho-alpha-D-ribose 1-diphosphate (mutant enzyme I36E/M47D/D83G/F149S/I169T, pH 7.2, 37°C) [Schwab 2011]; 0.082 mM for anthranilate (mutant enzyme I36E/M47D/T77I/D83G/F149S/I169T/F193S/L320M, pH 7.2, 37°C) [Schwab 2011]; 0.032 mM for 5-phospho-alpha-D-ribose 1-diphosphate (at pH 7.5 and 25°C) [Schlee 2019]
kcat in Saccharolobus solfataricus: 0.014 s-1 for 5-phospho-alpha-D-ribose 1-diphosphate (25°C) [Ivens 2001]; 0.014 s-1 for anthranilate (25°C) [Ivens 2001]; 0.014 s-1 for anthranilate (at 25°C) [Ivens 2001]; 0.035 s-1 for anthranilate (at 40°C) [Ivens 2001]; 0.035 s-1 for 5-phospho-alpha-D-ribose 1-diphosphate (40°C) [Ivens 2001]; 0.035 s-1 for anthranilate (40°C) [Ivens 2001]; 0.067 s-1 for anthranilate (at 50°C) [Ivens 2001]; 0.067 s-1 for 5-phospho-alpha-D-ribose 1-diphosphate (50°C) [Ivens 2001]; 0.067 s-1 for anthranilate (50°C) [Ivens 2001]; 0.105 s-1 for 5-phospho-alpha-D-ribose 1-diphosphate (60°C) [Ivens 2001]; 0.105 s-1 for anthranilate (60°C) [Ivens 2001]; 0.105 s-1 for anthranilate (at 60°C) [Ivens 2001]; 0.4 s-1 for anthranilate (at 87°C) [Ivens 2001]; 0.4 s-1 for 5-phospho-alpha-D-ribose 1-diphosphate (87°C) [Ivens 2001]; 0.4 s-1 for anthranilate (87°C) [Ivens 2001]; 0.48 s-1 for 5-phospho-alpha-D-ribose 1-diphosphate (60°C, pH 7.5, 2 mM Mg2+, mutant enzyme K106Q) [Marino 2006]; 0.48 s-1 for anthranilate (60°C, pH 7.5, 2 mM Mg2+, mutant enzyme K106Q) [Marino 2006]; 0.62 s-1 for 5-phospho-alpha-D-ribose 1-diphosphate (60°C, pH 7.5, 0.05 mM Mg2+, mutant enzyme R164A) [Marino 2006]; 0.62 s-1 for anthranilate (60°C, pH 7.5, 0.05 mM Mg2+, mutant enzyme R164A) [Marino 2006]; 0.73 s-1 for 5-phospho-alpha-D-ribose 1-diphosphate (60°C, pH 7.5, 0.05 mM Mg2+, mutant enzyme R164A/H154A) [Marino 2006]; 0.73 s-1 for anthranilate (60°C, pH 7.5, 0.05 mM Mg2+,mutant enzyme R164A/H154A) [Marino 2006]; 1.1 s-1 for 5-phospho-alpha-D-ribose 1-diphosphate (60°C, pH 7.5, 2 mM Mg2+, wild-type enzyme) [Marino 2006]; 1.1 s-1 for anthranilate (60°C, pH 7.5, 2 mM Mg2+, wild-type enzyme) [Marino 2006]; 2 s-1 for 5-phospho-alpha-D-ribose 1-diphosphate (60°C, pH 7.5, 0.05 mM Mg2+, mutant enzyme H107A/P178A) [Marino 2006]; 2 s-1 for anthranilate (60°C, pH 7.5, 0.05 mM Mg2+, mutant enzyme H107A/P178A) [Marino 2006]; 4.2 s-1 for 5-phospho-alpha-D-ribose 1-diphosphate (60°C, pH 7.5, 0.05 mM Mg2+, wild-type enzyme) [Marino 2006]; 4.2 s-1 for anthranilate (60°C, pH 7.5, 0.05 mM Mg2+, wild-type enzyme) [Marino 2006]; 5.1 s-1 for 5-phospho-alpha-D-ribose 1-diphosphate (60°C, pH 7.5, 0.05 mM Mg2+, mutant enzyme H107A) [Marino 2006]; 5.1 s-1 for anthranilate (60°C, pH 7.5, 0.05 mM Mg2+, mutant enzyme H107A) [Marino 2006]; 5.6 s-1 for 5-phospho-alpha-D-ribose 1-diphosphate (60°C, pH 7.5, 2 mM Mg2+, mutant enzyme E224Q) [Marino 2006]; 5.6 s-1 for anthranilate (60°C, pH 7.5, 2 mM Mg2+,mutant enzyme E224Q) [Marino 2006]
kcat in Saccharolobus solfataricus: 6 s-1 for 5-phospho-alpha-D-ribose 1-diphosphate (60°C, pH 7.5, 2 mM Mg2+, mutant enzyme D223N) [Marino 2006]; 6 s-1 for anthranilate (60°C, pH 7.5, 2 mM Mg2+,mutant enzyme D223N) [Marino 2006]; for 5-phospho-alpha-D-ribose 1-diphosphate (I36E/M47D double mutant, kcat/KM: 0.0019 1/s*microM) [Schwab 2008]; for anthranilate (I36E/M47D double mutant, kcat/KM: 4.8 1/s*microM) [Schwab 2008]; single mutants I36E and M47D show the same kcat as I36E/M47D double mutant within experimental error [Schwab 2008]; for 5-phospho-alpha-D-ribose 1-diphosphate (wild-type, kcat/KM: 0.0023 1/s*microM) [Schwab 2008]; for anthranilate (wild-type, kcat/KM: 4.8 1/s*microM) [Schwab 2008]; 0.28 s-1 for anthranilate (+/-0.06, I36E/M47D double mutant, pH 7.2, 37°C, 0.01 microM subunit concentration) [Schwab 2008]; 0.41 s-1 for anthranilate (+/-0.04, wild-type, pH 7.2, 37°C, 0.01 microM subunit concentration) [Schwab 2008]; 0.24 s-1 for anthranilate (wild-type, in the presence of 2 mM MgCl2, 50 mM Tris-HCl, pH 7.2, at 37°C) [Schlee 2009]; 0.33 s-1 for anthranilate (wild-type, in the presence of 0.05 mM MgCl2, 50 mM Tris-HCl, pH 7.2, at 37°C) [Schlee 2009]; 1.2 s-1 for anthranilate (mutant F149S, in the presence of 0.05 mM MgCl2, 50 mM Tris-HCl, pH 7.2, at 37°C) [Schlee 2009]; 2 s-1 for anthranilate (mutant D83G, in the presence of 2 mM MgCl2, 50 mM Tris-HCl, pH 7.2, at 37°C) [Schlee 2009]; 4.4 s-1 for anthranilate (mutant D83G/F149S, in the presence of 0.05 mM MgCl2, 50 mM Tris-HCl, pH 7.2, at 37°C) [Schlee 2009]; 13.3 s-1 for anthranilate (mutant D83G/F149S, in the presence of 2 mM MgCl2, 50 mM Tris-HCl, pH 7.2, at 37°C) [Schlee 2009]; 0.046 s-1 for 5-phospho-alpha-D-ribose 1-diphosphate (mutant enzyme I36E/M47D/T77I/D83G/F149S/I169T/F193S/L320M, pH 7.2, 37°C) [Schwab 2011]; 0.046 s-1 for anthranilate (mutant enzyme I36E/M47D/T77I/D83G/F149S/I169T/F193S/L320M, pH 7.2, 37°C) [Schwab 2011]; 0.78 s-1 for 5-phospho-alpha-D-ribose 1-diphosphate (mutant enzyme I36E/M47D/D83G/N109S/F149S, pH 7.2, 37°C) [Schwab 2011]; 0.78 s-1 for anthranilate (mutant enzyme I36E/M47D/D83G/N109S/F149S, pH 7.2, 37°C) [Schwab 2011]; 1.2 s-1 for 5-phospho-alpha-D-ribose 1-diphosphate (mutant enzyme I36E/M47D/T77I/D83G/F149S/N109S/I169T/F193S/L320M, pH 7.2, 37°C) [Schwab 2011]; 1.2 s-1 for anthranilate (mutant enzyme I36E/M47D/T77I/D83G/F149S/N109S/I169T/F193S/L320M, pH 7.2, 37°C) [Schwab 2011]; 1.3 s-1 for 5-phospho-alpha-D-ribose 1-diphosphate (mutant enzyme I36E/M47D/T77I/D83G/F149S, pH 7.2, 37°C) [Schwab 2011]
kcat in Saccharolobus solfataricus: 1.3 s-1 for anthranilate (mutant enzyme I36E/M47D/T77I/D83G/F149S, pH 7.2, 37°C) [Schwab 2011]; 2.7 s-1 for 5-phospho-alpha-D-ribose 1-diphosphate (mutant enzyme I36E/M47D/D83G/F149S/F193S, pH 7.2, 37°C) [Schwab 2011]; 2.7 s-1 for anthranilate (mutant enzyme I36E/M47D/D83G/F149S/F193S, pH 7.2, 37°C) [Schwab 2011]; 3.4 s-1 for 5-phospho-alpha-D-ribose 1-diphosphate (mutant enzyme I36E/M47D/D83G/F149S, pH 7.2, 37°C) [Schwab 2011]; 3.4 s-1 for anthranilate (mutant enzyme I36E/M47D/D83G/F149S, pH 7.2, 37°C) [Schwab 2011]; 3.5 s-1 for 5-phospho-alpha-D-ribose 1-diphosphate (mutant enzyme I36E/M47D/D83G/F149S/I169T, pH 7.2, 37°C) [Schwab 2011]; 3.5 s-1 for anthranilate (mutant enzyme I36E/M47D/D83G/F149S/I169T, pH 7.2, 37°C) [Schwab 2011]; 3.9 s-1 for 5-phospho-alpha-D-ribose 1-diphosphate (mutant enzyme I36E/M47D/D83G/F149S/L320M, pH 7.2, 37°C) [Schwab 2011]; 3.9 s-1 for anthranilate (mutant enzyme I36E/M47D/D83G/F149S/L320M, pH 7.2, 37°C) [Schwab 2011]; 0.18 s-1 for 5-phospho-alpha-D-ribose 1-diphosphate (at pH 7.5 and 25°C) [Schlee 2019]
kcat/KM in Saccharolobus solfataricus: 0.56 mM-1 s-1 for anthranilate (mutant enzyme I36E/M47D/T77I/D83G/F149S/I169T/F193S/L320M, pH 7.2, 37°C) [Schwab 2011]; 0.84 mM-1 s-1 for 5-phospho-alpha-D-ribose 1-diphosphate (mutant enzyme I36E/M47D/T77I/D83G/F149S/I169T/F193S/L320M, pH 7.2, 37°C) [Schwab 2011]; 13 mM-1 s-1 for anthranilate (mutant enzyme I36E/M47D/D83G/N109S/F149S, pH 7.2, 37°C) [Schwab 2011]; 23 mM-1 s-1 for anthranilate (mutant enzyme I36E/M47D/T77I/D83G/F149S/N109S/I169T/F193S/L320M, pH 7.2, 37°C) [Schwab 2011]; 24 mM-1 s-1 for 5-phospho-alpha-D-ribose 1-diphosphate (mutant enzyme I36E/M47D/D83G/N109S/F149S, pH 7.2, 37°C) [Schwab 2011]; 24 mM-1 s-1 for 5-phospho-alpha-D-ribose 1-diphosphate (mutant enzyme I36E/M47D/T77I/D83G/F149S, pH 7.2, 37°C) [Schwab 2011]; 25 mM-1 s-1 for 5-phospho-alpha-D-ribose 1-diphosphate (mutant enzyme I36E/M47D/T77I/D83G/F149S/N109S/I169T/F193S/L320M, pH 7.2, 37°C) [Schwab 2011]; 56 mM-1 s-1 for 5-phospho-alpha-D-ribose 1-diphosphate (mutant enzyme I36E/M47D/D83G/F149S/I169T, pH 7.2, 37°C) [Schwab 2011]; 72 mM-1 s-1 for 5-phospho-alpha-D-ribose 1-diphosphate (mutant enzyme I36E/M47D/D83G/F149S/F193S, pH 7.2, 37°C) [Schwab 2011]; 72 mM-1 s-1 for 5-phospho-alpha-D-ribose 1-diphosphate (mutant enzyme I36E/M47D/D83G/F149S/L320M, pH 7.2, 37°C) [Schwab 2011]; 76 mM-1 s-1 for 5-phospho-alpha-D-ribose 1-diphosphate (mutant enzyme I36E/M47D/D83G/F149S, pH 7.2, 37°C) [Schwab 2011]; 92 mM-1 s-1 for anthranilate (mutant enzyme I36E/M47D/D83G/F149S/F193S, pH 7.2, 37°C) [Schwab 2011]; 330 mM-1 s-1 for anthranilate (mutant enzyme I36E/M47D/D83G/F149S, pH 7.2, 37°C) [Schwab 2011]; 360 mM-1 s-1 for anthranilate (mutant enzyme I36E/M47D/T77I/D83G/F149S, pH 7.2, 37°C) [Schwab 2011]; 460 mM-1 s-1 for anthranilate (mutant enzyme I36E/M47D/D83G/F149S/L320M, pH 7.2, 37°C) [Schwab 2011]; 540 mM-1 s-1 for anthranilate (mutant enzyme I36E/M47D/D83G/F149S/I169T, pH 7.2, 37°C) [Schwab 2011]
Function in Saccharolobus solfataricus: physiological function (catalyzes the third step in tryptophan biosynthesis) [Schwab 2011]
Variants in Saccharolobus solfataricus: D223N (kcat is 5.5fold higher than wild-type value at 2 mM Mg2+) [Marino 2006]; E224Q (kcat is 5fold higher than wild-type value at 2 mM Mg2+) [Marino 2006]; H107A (kcat is 1.2fold higher than wild-type value at 0.05 mM Mg2+) [Marino 2006]; H107A/P178A (kcat is 2.1fold lower than wild-type value at 0.05 mM Mg2+) [Marino 2006]; K106Q (kcat is 2.3fold lower than wild-type value at 2 mM Mg2+) [Marino 2006]; R164A (kcat is 6.8fold lower than wild-type value at 0.05 mM Mg2+) [Marino 2006]; R164A/H154A (kcat is 5.8fold lower than wild-type value at 0.05 mM Mg2+) [Marino 2006]; I36E (weakened intersubunit interaction and increased protein solubility by introduction of negative side chain, monomer-dimer equilibrium (dissociation constant, KD: 0.8 +/-0.6 microM), concentration-dependent kinetic stability during heat inactivation (80°C) with half-lives from 3 to 40 min, no suitable crystal formed) [Schwab 2008]; M47D (weakened intersubunit interaction and increased protein solubility by introduction of negative side chain, monomer-dimer equilibrium (dissociation constant, KD: 17 +/-10 microM), concentration-dependent kinetic stability during heat inactivation (80°C) with half-lives from 4 to 15 min, no structural perturbation) [Schwab 2008]; M47D/I36E (double mutant, monomeric, similar catalytic efficiencies as the wild-type for both substrates, first-order kinetics for time-dependent but not concentration-dependent heat inactivation at 80°C with half-live t1/2: 3 min, no suitable crystal formed) [Schwab 2008]; D83G (inhibition by Mg2+ only at very high concentrations, alters the binding mode of the substrate Mg2+-5-phospho-alpha-D-ribose 1-diphosphate) [Schlee 2009]; D83G/F149S (activity increases up to about 2-5 mM MgCl2 and decreases only moderately at higher Mg2+ concentrations) [Schlee 2009]; F149S (is inhibited by MgCl2 to a similar extent as wild-type, facilitates product release by increasing the conformational flexibility of the enzyme) [Schlee 2009]; D83G/F149S (mutation leads to monomerization, apparent melting temperature is 9.5°C lower than the wild-type value) [Schwab 2011]; I36E/M47D (mutation leads to monomerization, apparent melting temperature is 11.5°C lower than the wild-type value) [Schwab 2011]; I36E/M47D/D83G/F149S (mutation leads to monomerization, apparent melting temperature is 21.4°C lower than the wild-type value. kcat/Km for anthranilate is 14.5fold lower than kcat/Km for wild-type enzyme. kcat/Km for anthranilate is lower than kcat/Km for wild-type enzyme. kcat/Km for 5-phospho-alpha-D-ribose 1-diphosphate is 33fold higher than kcat/Km for wild-type enzyme) [Schwab 2011]
Variants in Saccharolobus solfataricus: I36E/M47D/D83G/F149S/F193S (mutation leads to monomerization, apparent melting temperature is 17.4°C lower than the wild-type value. kcat/Km for anthranilate is 52fold lower than kcat/Km for wild-type enzyme. kcat/Km for anthranilate is lower than kcat/Km for wild-type enzyme. kcat/Km for 5-phospho-alpha-D-ribose 1-diphosphate is 31.3fold higher than kcat/Km for wild-type enzyme) [Schwab 2011]; I36E/M47D/D83G/F149S/I169T (mutation leads to monomerization, apparent melting temperature is 20.6°C lower than the wild-type value. kcat/Km for anthranilate is 8.9fold lower than kcat/Km for wild-type enzyme. kcat/Km for anthranilate is lower than kcat/Km for wild-type enzyme. kcat/Km for 5-phospho-alpha-D-ribose 1-diphosphate is 24.3fold higher than kcat/Km for wild-type enzyme) [Schwab 2011]; I36E/M47D/D83G/F149S/L320M (mutation leads to monomerization, apparent melting temperature is 20.9°C lower than the wild-type value. kcat/Km for anthranilate is 11fold lower than kcat/Km for wild-type enzyme. kcat/Km for anthranilate is lower than kcat/Km for wild-type enzyme. kcat/Km for 5-phospho-alpha-D-ribose 1-diphosphate is 31.3fold higher than kcat/Km for wild-type enzyme) [Schwab 2011]; I36E/M47D/D83G/N109S/F149S (mutation leads to monomerization, apparent melting temperature is 20.5°C lower than the wild-type value. kcat/Km for anthranilate is 39fold lower than kcat/Km for wild-type enzyme. kcat/Km for anthranilate is lower than kcat/Km for wild-type enzyme. kcat/Km for 5-phospho-alpha-D-ribose 1-diphosphate is 10fold higher than kcat/Km for wild-type enzyme) [Schwab 2011]; I36E/M47D/D83G/N109S/F149S/I169T/L320M/N324I (mutation leads to monomerization, apparent melting temperature is 18.5°C lower than the wild-type value) [Schwab 2011]; I36E/M47D/T77I/D83G/F149S (mutation leads to monomerization, apparent melting temperature is 13.3°C lower than the wild-type value. kcat/Km for anthranilate is 13.3fold lower than kcat/Km for wild-type enzyme. kcat/Km for anthranilate is lower than kcat/Km for wild-type enzyme. kcat/Km for 5-phospho-alpha-D-ribose 1-diphosphate is 10fold higher than kcat/Km for wild-type enzyme) [Schwab 2011]; I36E/M47D/T77I/D83G/F149S/F193S (mutation leads to monomerization, apparent melting temperature is 11.4°C lower than the wild-type value) [Schwab 2011]; I36E/M47D/T77I/D83G/F149S/I169T/F193S/L320M (mutation leads to monomerization, apparent melting temperature is 9.1°C lower than the wild-type value. kcat/Km for anthranilate is 85.7fold lower than kcat/Km for wild-type enzyme. kcat/Km for anthranilate is lower than kcat/Km for wild-type enzyme. kcat/Km for 5-phospho-alpha-D-ribose 1-diphosphate is 2.7fold lower than kcat/Km for wild-type enzyme) [Schwab 2011]
Variants in Saccharolobus solfataricus: I36E/M47D/T77I/D83G/F149S/N109S/I169T/F193S/L320M (mutation leads to monomerization, apparent melting temperature is 8.7°C lower than the wild-type value. kcat/Km for anthranilate is 209fold lower than kcat/Km for wild-type enzyme. kcat/Km for anthranilate is lower than kcat/Km for wild-type enzyme. kcat/Km for 5-phospho-alpha-D-ribose 1-diphosphate is higher than kcat/Km for wild-type enzyme) [Schwab 2011]
Subunits in Saccharolobus solfataricus: dimer [Ivens 2001, Marino 2006, Mayans 2002]; dimer (wild-type and mutants I36E and M47D, analytical gel filtration chromatography and analytical ultracentrifugation (sedimentation equilibrium), dimerisation mediated by residues of mainly alpha helices 1, 3 and 8 of the small alpha-helical domains (one in each subunit) in head-to-head fashion) [Schwab 2008]; monomer (double mutant M47D/I36E, analytical gel filtration chromatography and analytical ultracentrifugation (sedimentation equilibrium), Ile36 and Met47 situated at N-terminus and C-terminus of helix 3 of the small alpha-helical domain and involved in intimate intersubunit interactions) [Schwab 2008]; monomer or dimer (equilibrium between minor, thermo-labile monomeric and major, thermo-stable dimeric state of single mutants M47D (dissociation constant, KD: 17 +/-10 microM) and I36E (KD: 0.8 +/-0.6 microM), analytical ultracentrifugation (sedimentation equilibrium)) [Schwab 2008]
Molecular weight in Saccharolobus solfataricus: 73300 Da (gel filtration) [Ivens 2001]; 32400 Da (double mutant M47D/I36E, analytical-gel filtration chromatography) [Schwab 2008]; 34100 Da (double mutant M47D/I36E, analytical ultracentrifugation (sedimentation equilibrium)) [Schwab 2008]; 38800 Da (calculated for monomeric wild-type and mutants) [Schwab 2008]; 60100 Da (mutant M47D, analytical ultracentrifugation (sedimentation equilibrium)) [Schwab 2008]; 61700 Da (mutant M47D, analytical gel filtration chromatography) [Schwab 2008]; 63400 Da (mutant I36E, analytical gel filtration chromatography) [Schwab 2008]; 64500 Da (wild-type, analytical gel filtration chromatography) [Schwab 2008]; 66000 Da (mutant I36E, analytical ultracentrifugation (sedimentation equilibrium)) [Schwab 2008]; 72200 Da (wild-type, analytical ultracentrifugation (sedimentation equilibrium)) [Schwab 2008]; 77700 Da (calculated for the dimeric wild-type and mutants) [Schwab 2008]; 79200 Da (calculated from amino acid sequence) [Schlee 2019]
pH optimum in Saccharolobus solfataricus: 7.2 (assay at) [Schwab 2011]
Temperature optimum in Saccharolobus solfataricus: 37 °C (assay at) [Schwab 2011]
Thermal stability in Saccharolobus solfataricus: 70 °C (50% loss of activity after 69 min) [Ivens 2001]; 70 °C (t1/2: 69 min, addition of anthranilate has no stabilizing effect) [Ivens 2001]; 85 °C (50% loss of activity after 35 min) [Ivens 2001]; 85 °C (t1/2: 35 min, addition of anthranilate has no stabilizing effect) [Ivens 2001]; concentration-dependent kinetic stability of single mutants I36E and M47D during heat inactivation at 80°C [Schwab 2008]; dimerisation stabilizes against thermal denaturation [Schwab 2008]; 80 °C (half-lives (t1/2) as measure of kinetic stability, t1/2(wild-type): 40 min, t1/2(double mutant M47D/I36E): 3 min, t1/2(mutant I36E, about 1 microM): 3 min, t1/2(mutant I36E, about 20 microM): 40 min, t1/2(mutant M47D, about 1 microM): 4 min, t1/2(mutant M47D, about 47 microM): 15 min, irreversible heat inactivation (pH 6.7) at different time points followed by chilling, centrifugation and estimation of residual activity) [Schwab 2008]; 82 °C (double mutant I36E/M47D, 12 microM, melting temperature at which half of the protein is unfolded deduced from DSC, pH 7.5) [Schwab 2008]; 83 °C (mutant M47D, 12 microM, melting temperature at which half of the protein is unfolded deduced from DSC, pH 7.5) [Schwab 2008]; 90 °C (mutant I36E, 12 microM, melting temperature at which half of the protein is unfolded deduced from DSC, pH 7.5) [Schwab 2008]; 92 °C (wild-type, 12 microM, melting temperature at which half of the protein is unfolded deduced from differential scanning calorimetry (DSC), pH 7.5) [Schwab 2008]; 90 °C (wild-type protein and mutant D83G show melting temperatures of 90 and 91°C, respectively, mutant F149S protein and the double mutant D83G/F149S exhibit melting temperature values of 82°C) [Schlee 2009]; 91.1 °C (melting temperature) [Schlee 2019]
Stability in Saccharolobus solfataricus: the enzyme is either digested by trypsin, V8-protease or thermolysin after incubation for 1 h at 25°C but not by thermolysin at 70°C [Ivens 2001]
Crystal structure in Saccharolobus solfataricus: hanging drop vapor diffusion method [Ivens 2001]; hanging-drop method, crystals of ssTrpD diffract to better than 2.6 A resolution [Ivens 2001]; crystal structures of the wild-type enzyme complexed to its two natural substrates anthranilate and 5-phosphoribosyl-1-pyrophosphate/Mg2+ [Marino 2006]; mutant M47D, structurally very similar to wild-type (rms deviation of 0.7 A for most of equivalent C(alpha) atoms) but reduced buried surface area per subunit compared to wild-type homodimer, Aps47 protonated at pH 6, crystals of space group P2 with four molecules (two homodimers) per asymmetric unit and A2 pseudo-symmetry, unit cell parameters a=91.6 A, b=65.9 A, c=115.7 A, beta=107.4°, 45% (v/v) solvent content, hanging drop method: 1 microlitre protein solution (5 mg/ml) + 1 microlitre reservior solution (50 mM MES pH 6.0, 18% (v/v) PEG, 5% (v/v) glycerol), room temperature, 72 h [Schwab 2008]; mutant D83G/F149S in complex with 5-phospho-alpha-D-ribose 1-diphosphate and Mn2+, to 2.25 A resolution. Protein backbone of mutant D83G/F149S shows no detectable differences to the wild-type enzyme, whereas 5-phospho-alpha-D-ribose 1-diphosphate bound to mutant D83G/F149S adopts an extended conformation that contrasts markedly with the S compact shape observed in complexes of the wild-type enzyme [Schlee 2009]; the crystal structure of the dimeric class III phosphoribosyltransferase. The active site of this enzyme is located within the flexible hinge region of its two-domain structure. The pyrophosphate moiety of phosphoribosylpyrophosphate is coordinated by a metal ion and is bound by two conserved loop regions within this hinge region. With the structure of AnPRT available, structural analysis of all enzymatic activities of the tryptophan biosynthesis pathway is complete, thereby connecting the evolution of its enzyme members to the general development of metabolic processes. Its structure reveals it to have the same fold, topology, active site location and type of association as class II nucleoside phosphorylases. At the level of sequences, this relationship is mirrored by 13 structurally invariant residues common to both enzyme families [Mayans 2002]
Cloning in Saccharolobus solfataricus: expression in Escherichia coli [Ivens 2001]; wild-type and mutants in pQE40 for expression with N-terminal hexa-His tag in Escherichia coli W3110 trpEA2 (pDM) [Schwab 2008]; amplified fragments containing the full-length trpD gene ligated into the pQE40 vector, transformed into Escherichia coli competent DH5alpha cells. Wild-type and its mutants expressed heterologously in Escherichia coli strain W3110 trpEA2trpEA2, containing the helper plasmid pDM,1 [Schlee 2009]; expressed in Escherichia coli M15 cells [Schlee 2019]
Purification in Saccharolobus solfataricus: 95% pure [Ivens 2001]; from Escherichia coli extract by heat-precipitation of host proteins followed by metal chelate affinity chromatography, yield of 0.4-0.8 mg protein per 1 g wet cell mass, >95% purity, stored at -80°C [Schwab 2008]; wild-type and mutants purified by heat precipitation and metal chelate affinity chromatography [Schlee 2009]; Mono Q column chromatography [Schlee 2019]

Enzyme: EC 2.4.2.18: anthranilate phosphoribosyltransferase.
Class: Transferases > Glycosyltransferases > Pentosyltransferases
Synonyms: AnPRT, anthranilate 5-phosphoribosylpyrophosphate phosphoribosyltransferase, anthranilate phosphoribosyl transferase, anthranilate phosphoribosylpyrophosphate phosphoribosyltransferase, anthranilate phosphoribosyltransferase, anthranilate PRT, anthranilate-5-phosphoribosylphosphate phosphoribosyltransferase, anthranilate-PP-ribose-P phosphoribosyltransferase, More, Pat, phosphoribosyl-anthranilate pyrophosphorylase, phosphoribosylanthranilate pyrophosphorylase, phosphoribosylanthranilate transferase, phosphoribosyltransferase, anthranilate, PR transferase, PRT, sAnPRT, ssAnPRT, SSO0890, ssTrpD, strpD, Trp D, TrpD
BRENDA pathways: tryptophan metabolism
KEGG pathways: Biosynthesis of secondary metabolites; Phenylalanine, tyrosine and tryptophan biosynthesis
MetaCyc pathways: L-tryptophan biosynthesis
Protein in Saccharolobus solfataricus: trpD (P50384) [Ivens 2001, Marino 2006, Schwab 2008, Schlee 2009, Schwab 2011, Mayans 2002, Schlee 2019]
Names used in Saccharolobus solfataricus: ssTrpD [Ivens 2001, Schwab 2008]; AnPRT [Marino 2006, Schwab 2008, Schlee 2009, Mayans 2002, Schlee 2019]; anthranilate PRT [Marino 2006]; anthranilate phosphoribosyltransferase [Schwab 2008, Mayans 2002]; ssAnPRT [Schwab 2008]; TrpD [Schlee 2009, Schlee 2019]; sAnPRT [Schwab 2011]; SSO0890 (locus name) [Schwab 2011]; strpD [Schwab 2011]

References:
[Ivens 2001] Ivens, A.; Mayans, O.; Szadkowski, H.; Wilmanns, M.; Kirschner, K. Purification, characterization and crystallization of thermostable anthranilate phosphoribosyltransferase from Sulfolobus solfataricus (2001), Eur. J. Biochem., 268, 2246-2252.
[Marino 2006] Marino, M.; Deuss, M.; Svergun, D.I.; Konarev, P.V.; Sterner, R.; Mayans, O. Structural and mutational analysis of substrate complexation by anthranilate phosphoribosyltransferase from Sulfolobus solfataricus (2006), J. Biol. Chem., 281, 21410-21421.
[Schwab 2008] Schwab, T.; Skegro, D.; Mayans, O.; Sterner, R. A rationally designed monomeric variant of anthranilate phosphoribosyltransferase from Sulfolobus solfataricus is as active as the dimeric wild-type enzyme but less thermostable (2008), J. Mol. Biol., 376, 506-516.
[Schlee 2009] Schlee, S.; Deuss, M.; Bruning, M.; Ivens, A.; Schwab, T.; Hellmann, N.; Mayans, O.; Sterner, R. Activation of anthranilate phosphoribosyltransferase from Sulfolobus solfataricus by removal of magnesium inhibition and acceleration of product release (2009), Biochemistry, 48, 5199-5209.
[Schwab 2011] Schwab, T.; Sterner, R. Stabilization of a metabolic enzyme by library selection in Thermus thermophilus (2011), Chembiochem, 12, 1581-1588.
[Mayans 2002] Mayans, O.; Ivens, A.; Nissen, L.J.; Kirschner, K.; Wilmanns, M. Structural analysis of two enzymes catalysing reverse metabolic reactions implies common ancestry (2002), EMBO J., 21, 3245-3254.
[Schlee 2019] Schlee, S.; Straub, K.; Schwab, T.; Kinateder, T.; Merkl, R.; Sterner, R. Prediction of quaternary structure by analysis of hot spot residues in protein-protein interfaces the case of anthranilate phosphoribosyltransferases (2019), Proteins, 87, 815-825 .